Ttr (MGI:MGI:98865)
Organism: Mus musculus
Type: Gene Ontology causal activity model

Annotated activities:
- Ttr has protein binding; input Rbp4 [physical interaction: PMID 23105095]